Heme O biosynthesis in Cereibacter sphaeroides (Rhodobacter sphaeroides)

Class: Porphyrin-containing compound metabolism

Sub-pathway: heme O from protoheme
Step 1 of 1: Protoheme IX farnesyltransferase, gene ctaB, UniProt P56938, EC 2.5.1.141
  heme b + (2E,6E)-farnesyl diphosphate + H2O = Fe(II)-heme o + diphosphate [RHEA:28070]
  Location: Cell inner membrane; Multi-pass membrane protein
  Function: Converts heme B (protoheme IX) to heme O by substitution of the vinyl group on carbon 2 of heme B porphyrin ring with a hydroxyethyl farnesyl side group.
  Evidence for the pathway: by sequence model
